Organism: Chlamydia muridarum (strain MoPn / Nigg)

Sub-pathway: (S)-tetrahydrodipicolinate from L-aspartate
Step 1 of 4: Aspartokinase, gene lysC (TC_0641), UniProt Q9PK32, EC 2.7.2.4
  L-aspartate + ATP = 4-phospho-L-aspartate + ADP [RHEA:23776]
Step 3 of 4: 4-hydroxy-tetrahydrodipicolinate synthase, gene dapA (TC_0640), UniProt Q9PK33, EC 4.3.3.7
  L-aspartate 4-semialdehyde + pyruvate = (2S,4S)-4-hydroxy-2,3,4,5-tetrahydrodipicolinate + H2O + H(+) [RHEA:34171]
  Location: Cytoplasm
  Evidence for the pathway: by sequence model
Step 4 of 4: 4-hydroxy-tetrahydrodipicolinate reductase, gene dapB (TC_0643), UniProt Q9PK30, EC 1.17.1.8
  (S)-2,3,4,5-tetrahydrodipicolinate + NAD(+) + H2O = (2S,4S)-4-hydroxy-2,3,4,5-tetrahydrodipicolinate + NADH + H(+) [RHEA:35323]
  (S)-2,3,4,5-tetrahydrodipicolinate + NADP(+) + H2O = (2S,4S)-4-hydroxy-2,3,4,5-tetrahydrodipicolinate + NADPH + H(+) [RHEA:35331]
  Location: Cytoplasm
  Function: Catalyzes the conversion of 4-hydroxy-tetrahydrodipicolinate (HTPA) to tetrahydrodipicolinate.
  Evidence for the pathway: by sequence model

Sub-pathway: LL-2,6-diaminopimelate from (S)-tetrahydrodipicolinate (aminotransferase route)
Step 1 of 1: LL-diaminopimelate aminotransferase, gene dapL (TC_0669), UniProt Q9PK04, EC 2.6.1.83
  (2S,6S)-2,6-diaminopimelate + 2-oxoglutarate = (S)-2,3,4,5-tetrahydrodipicolinate + L-glutamate + H2O + H(+) [RHEA:23988]
  Cofactors: pyridoxal 5'-phosphate
  Function: Involved in the synthesis of meso-diaminopimelate (m-DAP or DL-DAP), required for both lysine and peptidoglycan biosynthesis. Catalyzes the direct conversion of tetrahydrodipicolinate to LL-diaminopimelate.
  Evidence for the pathway: by sequence model

Sub-pathway: DL-2,6-diaminopimelate from LL-2,6-diaminopimelate
Step 1 of 1: Diaminopimelate epimerase, gene dapF (TC_0714), UniProt Q9PJW2, EC 5.1.1.7
  (2S,6S)-2,6-diaminopimelate = meso-2,6-diaminopimelate [RHEA:15393]
  Location: Cytoplasm
  Function: Catalyzes the stereoinversion of LL-2,6-diaminopimelate (L,L-DAP) to meso-diaminopimelate (meso-DAP), a precursor of L-lysine and an essential component of the bacterial peptidoglycan.
  Evidence for the pathway: by sequence model

Pathway: L-lysine biosynthesis via DAP pathway (amino-acid biosynthesis) in Chlamydia muridarum (strain MoPn / Nigg).
